Inhibitors and promoters and their targets of action
The regulatory mechanism of NLRP3 inflammasome in the “immune paralytic-overactivation” imbalance in sepsis: the latest progress from molecular signaling to clinical translation. Gaosheng Zhou, et al. Front Immunol. 2026 Apr 30;17(NA). PMC13171368, F3

Inhibitors and promoters and their targets of action. This figure shows the key targets and signaling pathways of the immune system, including the TLR4/NF-κB pathway, NLRP3 inflammasome activation, cytokine release, immune cell interactions, and related therapeutic strategies. Red boxes indicate inducers and green boxes indicate inhibitors. The image was generated using Figdraw. ADSC, Adipose-Derived Stem Cell; B cell, B lymphocyte; CXCL1, Chemokine (C-X-C motif) ligand 1; DC, Dendritic Cell; EVs, Extracellular Vesicles; GITR, Glucocorticoid-Induced TNFR-Related protein; ICOS, Inducible T-cell COStimulator; IL-18, Interleukin-18; IL-6, Interleukin-6; LCN2, Lipocalin 2; LPG, Lipophosphoglycan; mtDNA, Mitochondrial DNA; NF-κB, Nuclear Factor kappa-light-chain-enhancer of activated B cells; NLRP3, NLR Family Pyrin Domain Containing 3; NOX2, NADPH Oxidase 2; PDE10A, Phosphodiesterase 10A; ROS, Reactive Oxygen Species; TLR4, Toll-like Receptor 4; IFN-α, Interferon-alpha; NETs, Neutrophil Extracellular Traps

Possible Homo sapiens genes, matched automatically to the figure's text: TLR4, NLRP3, PDE10A, TNF, MNT, LCN2
